EC 3.4.17.12: carboxypeptidase M

Reaction catalysed:
- Cleavage of C-terminal arginine or lysine residues from polypeptides
Comments:
- A membrane-bound enzyme optimally active at neutral pH.
- Distinct from EC 3.4.17.3 and EC 3.4.17.10.
- Belongs to peptidase family M14.
Class: Hydrolases (EC 3.-.-.-) > Acting on peptide bonds (peptidases) (EC 3.4.-.-) > Metallocarboxypeptidases (EC 3.4.17.-)
Cofactors recorded on its proteins: Zn(2+) (3)

Swiss-Prot proteins (3 in 3 organisms):
- Homo sapiens (Human): CPM (P14384)
- Mus musculus (Mouse): Cpm (Q80V42)
- Pongo abelii (Sumatran orangutan) (Pongo pygmaeus abelii): CPM (Q5RFD6)
